# cysteine synthase
EC 2.5.1.47
Class: Transferases > Transferring alkyl or aryl groups, other than methyl groups > Transferring alkyl or aryl groups, other than methyl groups (only sub-subclass identified to date)
Systematic name: O-acetyl-L-serine:hydrogen-sulfide 2-amino-2-carboxyethyltransferase
Also called: O-acetyl-L-serine sulfhydrylase; O-acetyl-L-serine sulfohydrolase; O-acetylserine (thiol)-lyase; O-acetylserine (thiol)-lyase A; O-acetylserine sulfhydrylase; O3-acetyl-L-serine acetate-lyase (adding hydrogen-sulfide); acetylserine sulfhydrylase; cysteine synthetase; S-sulfocysteine synthase; 3-O-acetyl-L-serine:hydrogen-sulfide 2-amino-2-carboxyethyltransferase; O3-acetyl-L-serine:hydrogen-sulfide 2-amino-2-carboxyethyltransferase

## Reaction
  O-acetyl-L-serine + hydrogen sulfide = L-cysteine + acetate

## Reactions in KEGG
  O-Acetyl-L-serine + Thiosulfate <=> S-Sulfo-L-cysteine + Acetate (R03132)
  O-Acetyl-L-serine + Hydrogen selenide <=> L-Selenocysteine + Acetate (R03601)
  O-Acetyl-L-serine + Thiosulfate + Thioredoxin + H+ <=> L-Cysteine + Sulfite + Thioredoxin disulfide + Acetate (R04859)
  O-Phospho-L-serine + Hydrogen sulfide <=> L-Cysteine + Orthophosphate (R07274)
  O-Acetyl-L-serine + Hydrogen sulfide <=> L-Cysteine + Acetate (R00897)

## Substrates
  O-acetyl-L-serine; hydrogen sulfide

## Products
  L-cysteine; acetate

## Pathways
  Cysteine and methionine metabolism (map00270)
  Sulfur metabolism (map00920)
  Metabolic pathways (map01100)
  Biosynthesis of secondary metabolites (map01110)
  Microbial metabolism in diverse environments (map01120)
  Sulfur cycle (map01320)

## Comment
  A pyridoxal-phosphate protein. Some alkyl thiols, cyanide, pyrazole and some other heterocyclic compounds can act as acceptors. Not identical with EC 2.5.1.51 (beta-pyrazolylalanine synthase), EC 2.5.1.52 (L-mimosine synthase) and EC 2.5.1.53 (uracilylalanine synthase).

## Orthologs
  O-ureido-L-serine/cysteine synthase (dcsD, K19725)
  L-3-cyanoalanine synthase/ cysteine synthase (ATCYSC1, K13034): Arabidopsis CYSC1
  O-acetylhomoserine/O-acetylserine sulfhydrylase (MET17, K17069): budding yeast MET17
  cysteine synthase / O-phosphoserine sulfhydrylase / cystathionine beta-synthase (cysO, K10150)
  cysteine synthase (cysK, K01738): budding yeast MCY1; Arabidopsis AT1G55880, OASB, CYSD1, OASA2, OASC, OASA1, CYSD2, DES1; E. coli cysK

## History
  EC 2.5.1.47 created 1972 as EC 4.2.99.8, modified 1976, modified 1990, transferred 2002 to EC 2.5.1.47

## References
  Becker MA et al. The purification and characterization of O-acetylserine sulfhydrylase-A from Salmonella typhimurium. J Biol Chem 244:2418-27 (1969) PMID:4891157
  Hara S et al. A rapid purification procedure and computer-assisted sulfide ion selective electrode assay for O-acetylserine sulfhydrylase from Salmonella typhimurium. Protein Expr Purif 1:70-6 (1990) PMID:2152186
  Ikegami F et al. Difference between uracilylalanine synthases and cysteine synthases in Pisum sativum. Phytochemistry 26:2699-2704 (1987)
  Murakoshi I et al. Enzymatic-synthesis of the neuroexcitatory amino-acid quisqualic by cysteine synthase. Phytochemistry 25:2759-2763 (1986)
  Tai CH et al. Characterization of the allosteric anion-binding site of O-acetylserine sulfhydrylase. Biochemistry 40:7446-52 (2001) PMID:11412097
  Bettati S et al. Role of pyridoxal 5'-phosphate in the structural stabilization of O-acetylserine sulfhydrylase. J Biol Chem 275:40244-51 (2000) PMID:10995767
